EC 4.2.2.25: gellan lyase (BRENDA)
Reaction: Eliminative cleavage of beta-D-glucopyranosyl-(1->4)-beta-D-glucopyranosyluronate bonds of gellan backbone releasing tetrasaccharides containing a 4-deoxy-4,5-unsaturated D-glucopyranosyluronic acid at the non-reducing end. The tetrasaccharide produced from deacetylated gellan is beta-D-4-deoxy-Delta4-GlcAp-(1->4)-beta-D-Glcp-(1->4)-alpha-L-Rhap-(1->3)-beta-D-Glcp.
Class: Lyases > Carbon-oxygen lyases > Acting on polysaccharides
MetaCyc pathways: gellan degradation

Protein in Geobacillus stearothermophilus: P85513 (isolated from Bulgarian hot spring) [Derekova 2006]; P85513 [Derekova 2010]
Natural substrates and products in Geobacillus stearothermophilus: gellan -> ? (gellan lyase cleaves the gellan molecule to tetrasaccharide-repeating units of glucuronic acid-glucose-rhamnose-glucose through the reaction of beta-elimination. Gellan is depolymerized first by gellan lyase and the received tetrasaccharide further hydrolyzed by certain exoenzymes which are found outside the cell in the stationary phase) [Derekova 2010]
Substrates and products in Geobacillus stearothermophilus: gellan -> ? [Derekova 2006]; gellan -> ? (gellan lyase cleaves the gellan molecule to tetrasaccharide-repeating units of glucuronic acid-glucose-rhamnose-glucose through the reaction of beta-elimination) [Derekova 2010]
Activators (+) in Geobacillus stearothermophilus: CaCl2 (1 mM, 1.4fold activation) [Derekova 2006]; FeCl2 (1 mM, 1.2fold activation) [Derekova 2006]; KCl (1 mM, 1.4fold activation) [Derekova 2006]; Li2SO4 (1 mM, 1.3fold activation) [Derekova 2006]; MgCl2 (1 mM, 1.4fold activation) [Derekova 2006]; MnCl2 (1 mM, 1.4fold activation) [Derekova 2006]
Inhibitors (-) in Geobacillus stearothermophilus: Cu2+ (1 mM, 50% inhibition) [Derekova 2006]; EDTA (1 mM, 22% inhibition) [Derekova 2006]; N-bromosuccinimide (1 mM, 81% inhibition) [Derekova 2006]; p-chloromercuribenzoate (1 mM, 39% inhibition) [Derekova 2006]; sodium lauryl sulfate (1 mM, 81% inhibition) [Derekova 2006]; Urea (1 mM, 22% inhibition) [Derekova 2006]
Specific activity in Geobacillus stearothermophilus: 0.99 µmol/min/mg (pH 7.0, 70°C) [Derekova 2006]
Expression in Geobacillus stearothermophilus: up-regulated (enzyme activity increases tenfold in conditions of continuous cultivation compared to data from batch fermentations and enzyme productivity is almost sixfold higher) [Derekova 2006]
Localisation in Geobacillus stearothermophilus: extracellular (the strain produces thermostable gellan lyase extracellularly during exponential phase) [Derekova 2006]
Subunits in Geobacillus stearothermophilus: 3 * or 4 * 120000, SDS-PAGE [Derekova 2006]; x * 220000, SDS-PAGE [Derekova 2010]
Molecular weight in Geobacillus stearothermophilus: 120000 Da (3 * or 4 * 120000, SDS-PAGE) [Derekova 2006]; 350000 Da (two protein bands are observed: 350000 Da and 480000 Da, non-denaturing gel electrophoresis) [Derekova 2006]; 480000 Da (two protein bands are observed: 350000 Da and 480000 Da, non-denaturing gel electrophoresis) [Derekova 2006]; 216000 Da (capillary gel electrophoresis) [Derekova 2010]; 220000 Da (x * 220000, SDS-PAGE) [Derekova 2010]
pH optimum in Geobacillus stearothermophilus: 5-8 [Derekova 2006]
Temperature optimum in Geobacillus stearothermophilus: 70 °C [Derekova 2006]
Thermal stability in Geobacillus stearothermophilus: 60 °C (24 h, stable) [Derekova 2006]; 70 °C (half-life: 50 min in absence of substrate. Stable for 2.5 h in presence of substrate) [Derekova 2006]; 75 °C (at pH 7.2 and a protein concentration above 1 mg/ml large exothermic aggregation occurrs near Tm (75°C) rendering that the unfolding transition is irreversible) [Derekova 2010]
Crystal structure in Geobacillus stearothermophilus: hanging-drop vapour-diffusion method at 18°C [Derekova 2010]

Protein in Bacillus sp. (in: Bacteria): O82833 [Hashimoto 1997, Hashimoto 1998, Miyake 2004]
Natural substrates and products in Bacillus sp. (in: Bacteria): gellan -> ? (degradation of gellan) [Hashimoto 1997]
Substrates and products in Bacillus sp. (in: Bacteria): [beta-D-GlcAp-(1->4)-beta-D-Glcp-(1->4)-alpha-L-Rhap-(1->3)-beta-D-Glcp-(1->4)-beta-D-GlcAp-(1->4)-beta-D-Glcp-(1->4)-alpha-L-Rhap-(1->3)-beta-D-Glcp-(1->4)-]n -> beta-D-4-deoxy-DELTA4,5-GlcAp-(1->4)-beta-D-Glcp-(1->4)-alpha-L-Rhap-(1->3)-beta-D-Glcp + [beta-D-GlcAp-(1->4)-beta-D-Glcp-(1->4)-alpha-L-Rhap-(1->3)-beta-D-Glcp-(1->4)-beta-D-GlcAp-(1->4)-beta-D-Glcp-(1->4)-alpha-L-Rhap-(1->3)-beta-D-Glcp-(1->4)-]n-1 (i.e. deacetylated gellan. The purified gellan lyase depolymerizes deacetylated gellan and gives a single oligosaccharide product with a molecular weight of 646 Da, which is determined by fast atom bombardment mass spectrometry. The structure of the product is determined by the combination of mass spectrometry, HPLC analysis, and high-resolution proton nuclear magnetic resonance spectroscopy to be a tetrasaccharide of glucuronyl-glucosyl-rhamnosyl-glucose with unsaturated glucuronic acid at the nonreducing terminal) [Hashimoto 1997]; gellan -> ? (the recombinant enzyme acts on gellan, especially deacetylated, but is inert on gellan-related polysaccharides such as S-88, welan, rhamsan, and S-198. Xanthan and alginate are not utilized as substrates) [Hashimoto 1998]; gellan -> ? (highly specific to gellan, especially deacetylated gellan, other gellanrelated polysaccharides such as S-88, welan, rhamsan, and S-198 are inert as substrates) [Miyake 2004]
Metals and ions in Bacillus sp. (in: Bacteria): Ca2+, Co2+, Cu2+, Fe2+, Mo2+, Mg2+, and Zn2+ show no effect on the enzyme activity at 1 mM [Miyake 2004]
Inhibitors (-) in Bacillus sp. (in: Bacteria): Hg2+ (significantly inhibits at 0.1 mM) [Miyake 2004]; Ca2+, Co2+, Cu2+, Fe2+, Mo2+, Mg2+, and Zn2+ show no effect on the enzyme activity at 1 mM. Sulfhydryl agents such as dithiothreitol, glutathione (reduced form), 2-mercaptoethanol, and N-ethylmaleimide (1mM) exhibit no effect on the enzyme activity [Miyake 2004]
Specific activity in Bacillus sp. (in: Bacteria): 9.34 µmol/min/mg (pH 7.0, 30°C) [Hashimoto 1997]
Expression in Bacillus sp. (in: Bacteria): up-regulated (the enzyme is consitutively produced. Gellan lyase is efficiently induced in presence of xanthan) [Hashimoto 1998]
Localisation in Bacillus sp. (in: Bacteria): extracellular [Hashimoto 1997, Hashimoto 1998, Miyake 2004]
Source tissue in Bacillus sp. (in: Bacteria): culture medium (of the bacterium grown in the presence of gellan as a carbon source) [Hashimoto 1997]; culture medium [Miyake 2004]
Post-translational modification in Bacillus sp. (in: Bacteria): proteolytic modification (Bacillus sp. GL1, gellan lyase is first produced as a huge precursor protein (263 kDa) and then the protein is posttranslationally processed into extracellular mature form (140 kDa) through excising a C-terminal peptide of about 120 kDa) [Hashimoto 1998]; proteolytic modification (the 260 kDa enzyme is cleaved between the 1205Gly and 1206Leu residues to yield the mature 130 kDa form of the gellan lyase) [Miyake 2004]
Subunits in Bacillus sp. (in: Bacteria): x * 140000, SDS-PAGE [Hashimoto 1997]; monomer (1 * 259456, calculated from sequence) [Miyake 2004]; monomer (1 * 260000, SDS-PAGE) [Miyake 2004]
Molecular weight in Bacillus sp. (in: Bacteria): 140000 Da (gel filtration) [Hashimoto 1997]; 250000 Da (gel filtration) [Miyake 2004]; 259456 Da (1 * 259456, calculated from sequence) [Miyake 2004]; 260000 Da (1 * 260000, SDS-PAGE) [Miyake 2004]
pH optimum in Bacillus sp. (in: Bacteria): 7.5 [Hashimoto 1997, Hashimoto 1998]; 7.4 [Miyake 2004]
pH range in Bacillus sp. (in: Bacteria): 5-9 (pH 5.0: about 35% of maximal activity, pH 9.0: about 50% of maximal activity) [Miyake 2004]
Temperature optimum in Bacillus sp. (in: Bacteria): 45 °C [Hashimoto 1997, Miyake 2004]; 50 °C [Hashimoto 1998]
Temperature range in Bacillus sp. (in: Bacteria): 30-60 °C (30°C: about 75% of maximal activity, 60°C: about 40% of maximal activity) [Miyake 2004]
Thermal stability in Bacillus sp. (in: Bacteria): 45 °C (stable below) [Hashimoto 1998]; 55 °C (pH 7.0, 10 min, more than 50% loss of activity) [Miyake 2004]
Cloning in Bacillus sp. (in: Bacteria): expression in Escherichia coli [Hashimoto 1998, Miyake 2004]

Protein in unidentified microorganism: soil microorganism, microbial strain for lyase production not specified [Hashimoto 1996]
Substrates and products in unidentified microorganism: gellan -> ? (the enzyme is highly specific to gellan, especially deacetylated gellan, and other gellan-related polysaccharides, such as S-88, welan, rhamsan, and S-198. The viscosity of the gellan solution in the presence of the enzyme decreases and finally reaches a level comparable to that of water) [Hashimoto 1996]
Inhibitors (-) in unidentified microorganism: EDTA (1 mM, 50% inhibition) [Hashimoto 1996]; Hg2+ (0.1 mM, significantly inhibits) [Hashimoto 1996]; Ca2+, Mo2+, Cu2+, Fe2+, Co2+, and Zn2+ show no effects on enzyme activity at 1 mM. Dithiothreitol, glutathione (reduced form), and 2-mercaptoethanol (1 mM each) and N-ethylmaleimide (0.1 mM) exhibit no effect on enzyme activity [Hashimoto 1996]
Specific activity in unidentified microorganism: 0.671 µmol/min/mg (pH 7.0, 30°C) [Hashimoto 1996]
Expression in unidentified microorganism: up-regulated (indicible in presence of gellan) [Hashimoto 1996]
Source tissue in unidentified microorganism: culture medium [Hashimoto 1996]
Subunits in unidentified microorganism: monomer (1 * 140000, SDS-PAGE) [Hashimoto 1996]
Molecular weight in unidentified microorganism: 140000 Da (1 * 140000, SDS-PAGE) [Hashimoto 1996]
pH optimum in unidentified microorganism: 7.5 (in sodium N-2-hydroxyethylpiperazine-N'-2-ethanesulfonate (HEPES) buffer) [Hashimoto 1996]
pH range in unidentified microorganism: 5-10 (pH 5.0: about 40% of maximal activity, pH 10.0: about 50% of maximal activity) [Hashimoto 1996]
Temperature optimum in unidentified microorganism: 45 °C [Hashimoto 1996]
Temperature range in unidentified microorganism: 30-50 °C (30°C: about 45% of maximal activity, 50°C: 50% of maximal activity) [Hashimoto 1996]
Thermal stability in unidentified microorganism: 45 °C (pH 7.5, stable below) [Hashimoto 1996]; 50 °C (pH 7.5, 10 min, 50% loss of activity) [Hashimoto 1996]
Purification in unidentified microorganism: microbial strain for lyase production not specified [Hashimoto 1996]

Protein in Bacillus sp. (in: Bacteria) GL1: O82833 [Hashimoto 1997, Hashimoto 1998, Miyake 2004]
Natural substrates and products in Bacillus sp. (in: Bacteria) GL1: gellan -> ? (degradation of gellan) [Hashimoto 1997]
Substrates and products in Bacillus sp. (in: Bacteria) GL1: [beta-D-GlcAp-(1->4)-beta-D-Glcp-(1->4)-alpha-L-Rhap-(1->3)-beta-D-Glcp-(1->4)-beta-D-GlcAp-(1->4)-beta-D-Glcp-(1->4)-alpha-L-Rhap-(1->3)-beta-D-Glcp-(1->4)-]n -> beta-D-4-deoxy-DELTA4,5-GlcAp-(1->4)-beta-D-Glcp-(1->4)-alpha-L-Rhap-(1->3)-beta-D-Glcp + [beta-D-GlcAp-(1->4)-beta-D-Glcp-(1->4)-alpha-L-Rhap-(1->3)-beta-D-Glcp-(1->4)-beta-D-GlcAp-(1->4)-beta-D-Glcp-(1->4)-alpha-L-Rhap-(1->3)-beta-D-Glcp-(1->4)-]n-1 (i.e. deacetylated gellan. The purified gellan lyase depolymerizes deacetylated gellan and gives a single oligosaccharide product with a molecular weight of 646 Da, which is determined by fast atom bombardment mass spectrometry. The structure of the product is determined by the combination of mass spectrometry, HPLC analysis, and high-resolution proton nuclear magnetic resonance spectroscopy to be a tetrasaccharide of glucuronyl-glucosyl-rhamnosyl-glucose with unsaturated glucuronic acid at the nonreducing terminal) [Hashimoto 1997]; gellan -> ? (the recombinant enzyme acts on gellan, especially deacetylated, but is inert on gellan-related polysaccharides such as S-88, welan, rhamsan, and S-198. Xanthan and alginate are not utilized as substrates) [Hashimoto 1998]; gellan -> ? (highly specific to gellan, especially deacetylated gellan, other gellanrelated polysaccharides such as S-88, welan, rhamsan, and S-198 are inert as substrates) [Miyake 2004]

Protein in Geobacillus stearothermophilus 98: P85513 (isolated from Bulgarian hot spring) [Derekova 2006]; P85513 [Derekova 2010]
Natural substrates and products in Geobacillus stearothermophilus 98: gellan -> ? (gellan lyase cleaves the gellan molecule to tetrasaccharide-repeating units of glucuronic acid-glucose-rhamnose-glucose through the reaction of beta-elimination. Gellan is depolymerized first by gellan lyase and the received tetrasaccharide further hydrolyzed by certain exoenzymes which are found outside the cell in the stationary phase) [Derekova 2010]
Substrates and products in Geobacillus stearothermophilus 98: gellan -> ? [Derekova 2006]; gellan -> ? (gellan lyase cleaves the gellan molecule to tetrasaccharide-repeating units of glucuronic acid-glucose-rhamnose-glucose through the reaction of beta-elimination) [Derekova 2010]

References:
[Hashimoto 1996] Hashimoto, W.; Inose, T.; Nakajima, H.; Sato, N.; Kimura, S.; Murata, K. Purification and characterization of microbial gellan lyase (1996), Appl. Environ. Microbiol., 62, 1475-1477.
[Hashimoto 1997] Hashimoto, W.; Maesaka, K.; Sato, N.; Kimura, S.; Yamamoto, K.; Kumagai, H.; Murata, K. Microbial system for polysaccharide depolymerization: enzymatic route for gellan depolymerization by Bacillus sp. GL1 (1997), Arch. Biochem. Biophys., 339, 17-23.
[Hashimoto 1998] Hashimoto, W.; Sato, N.; Kimura, S.; Murata, K. Polysaccharide lyase: molecular cloning of gellan lyase gene and formation of the lyase from a huge precursor protein in Bacillus sp. GL1 (1998), Arch. Biochem. Biophys., 354, 31-39.
[Miyake 2004] Miyake, O.; Kobayashi, E.; Nankai, H.; Hashimoto, W.; Mikami, B.; Murata, K. Posttranslational processing of polysaccharide lyase: maturation route for gellan lyase in Bacillus sp. GL1 (2004), Arch. Biochem. Biophys., 422, 211-220.
[Derekova 2006] Derekova, A.; Sjøholm, C.; Mandeva, R.; Michailova, L.; Kambourova, M. Biosynthesis of a thermostable gellan lyase by newly isolated and characterized strain of Geobacillus stearothermophilus 98 (2006), Extremophiles, 10, 321-326.
[Derekova 2010] Derekova, A.; Atanassova, M.; Christova, P.; Tchorbanov, B.; Shosheva, A.; Mandeva, R.; Rodríguez-Alonso, P.; Garabal, J.I.; Kambourova, M. Physicochemical characteristics of a thermostable gellan lyase from Geobacillus stearothermophilus 98 (2010), Z. Naturforsch. C, 65, 231-238.